Poly(ribitol phosphate) teichoic acid biosynthesis in Streptococcus pneumoniae serotype 19F (strain G54)

Class: Cell wall biogenesis

Member: Ribitol-5-phosphate cytidylyltransferase, gene tarI (SPG_1165), UniProt B5E508, EC 2.7.7.40
  D-ribitol 5-phosphate + CTP + H(+) = CDP-L-ribitol + diphosphate [RHEA:12456]
  Evidence for the pathway: by sequence model
